Compartmentalization of TNF-R1 signalling and A-SMase activation
Caspase-8 and caspase-7 sequentially mediate proteolytic activation of acid sphingomyelinase in TNF-R1 receptosomes. Bärbel Edelmann, et al. EMBO J. 2011 Jan 19;30(2):379-394. PMC3025468, F11

Compartmentalization of TNF-R1 signalling and A-SMase activation. Binding of TNF ligand to TNF-R1 initializes the clathrin-dependent endocytosis and the recruitment of adaptor proteins TRADD, FADD and caspase-8. Within the receptosome-bound death-inducing signalling complex (DISC), caspase-8 is activated. Along the endocytotic pathway, TNF receptosomes fuse with trans-Golgi vesicles containing pro-acid sphingomyelinase (pro-A-SMase) and pre-pro-cathepsin D (pre-pro-CTSD) to form multivesicular organelles. There, activation of caspase-7 by active caspase-8 leads to the cleavage and activation of pro-A-SMase. Activated A-SMase generates ceramide, which activates CTSD and mediates its translocation from the late endosome to the cytosol. In this compartment, the proapoptotic protein Bid is cleaved by CTSD to tBid resulting in release of cytochrome C from mitochondria and activation of caspase-9 and caspase-3 leading to apoptotic cell death.

Text mining of the figure suggests these Mus musculus genes: Tnf, Tradd, Fadd, Casp7, Bid, Ctsd
